probable major facilitator superfamily (MFS) transporter probable MFS transporter (PA1131)

Organism: Pseudomonas aeruginosa PAO1
Location: Cytoplasmic Membrane
General function: transmembrane transport
Specific function: transporter activity